Automatic matches of the figure's words to Homo sapiens gene names (unchecked): GSK3B, STAT3, IGF2, PPM1A, MMP9, MT-CO2
Automatic matches of the figure's words to Mus musculus gene names (unchecked): Gsk3b, Stat3, Src, Ppm1a, Mmp9, mt-Co2

Caption: Virus-related products in the inflammatory tumor microenvironment. HBx stabilizes the transcription of Snail in the PI3K/AKT/GSK-3b pathway to mediate epithelial-to-mesenchymal transition (EMT). It also participates in the EMT process by inducing upregulation of Twist expression and activation of STAT3 transcription. In addition, HBx activates c-Src and mediates the expression of IGF2 in the SUMO pathway, or directly upregulates the expression of bHLH transcription factor E12/E47, which inhibits E-cadherin expression and induce EMT. NS3 promotes EMT by downregulating PPM1A through ubiquitination. It also enhances cancer cell invasion by activating matrix metalloproteinase-9 (MMP-9) and cyclooxygenase-2 (COX-2) via the ERK/p38/NF-κB signaling cascade, and interacts with p53 to inhibit p53-dependent transcription. NS4B upregulates the Snail transcription factor via the PI3K/AKT signaling pathway and induce EMT
Paper: Relationship between epithelial-to-mesenchymal transition and the inflammatory microenvironment of hepatocellular carcinoma. Long Yan, et al. J Exp Clin Cancer Res. 2018;37:203. PMC6114477, F5
Pathway figure: Virus-related products in the inflammatory tumor microenvironment
